Reaction: 4-Fluorobenzoylformate <-> CO2 + 4-Fluorobenzaldehyde (SABIO-RK)

Enterobacter cloacae: indolepyruvate decarboxylase (EC 4.1.1.74), ipdC (P23234). Source: Studies on structure-function relationships of indolepyruvate decarboxylase from Enterobacter cloacae, a key enzyme of the indole acetic acid pathway (PMID 12752452).
  4-Fluorobenzoylformate => CO2 + 4-Fluorobenzaldehyde; rate law Michaelis-Menten; recombinant; pH 6.5, 30 °C; concentration(4-Fluorobenzoylformate) 0 to 0.002 M, Km(4-Fluorobenzoylformate) 0.000617 ± 3.2e-05 M, kcat 22.7 ± 0.57 s^-1, kcat/Km(4-Fluorobenzoylformate) 3.7e+04 M^-1 s^-1